homeobox protein DLX3
KEGG ortholog K09315
Symbol: DLX3

Diseases
  Tricho-dento-osseous syndrome (H00487)
  Amelogenesis imperfecta hypoplastic-hypomaturation with taurodontism (H00618)

Functional classification
  KEGG Orthology (KO) > Brite Hierarchies > Protein families: genetic information processing > Transcription factors
  Transcription factors > Eukaryotic type > Helix-turn-helix > Homeo domain ANTP: NKL

Genes in model organisms
  Homo sapiens (human): DLX3
  Mus musculus (house mouse): Dlx3
  Rattus norvegicus (rat): Dlx3
  Danio rerio (zebrafish): dlx3b

References
  Chui A et al. Homeobox gene Distal-less 3 is a regulator of villous cytotrophoblast differentiation and its expression is increased in human idiopathic foetal growth restriction. J Mol Med (Berl) 90:273-84 (2012) doi:10.1007/s00109-011-0836-1
